Organism: Homo sapiens

Regulation collected from pathway and interaction resources:
- Transcription factors without a cited paper, each regulates transcription of [this gene product]: STAT1 [KEGG, PAZAR, DoRothEA confidence A]

Intercellular roles and location: intracellular

Target: ZNF786
Identifier: Q8N393
Protein name: Zinc finger protein 786